ModelSEED model template for human. Each reaction is followed by the functional roles that bring it into a model.

H2O + NAD + p-Hydroxybenzaldehyde <=> NADH + 2 H+ + 4-Hydroxybenzoate (rxn00957; conditional)
H2O + NADP + p-Hydroxybenzaldehyde <=> NADPH + 2 H+ + 4-Hydroxybenzoate (rxn00958; conditional)
NAD + Phenylcarbinol <=> NADH + H+ + Benzaldehyde (rxn01293; conditional)
  requires: aryl-alcohol dehydrogenase (EC 1.1.1.90)
H2O + NAD + Benzaldehyde <=> NADH + 2 H+ + Benzoate (rxn01032; conditional)
NADP + 3-Hydroxybenzyl alcohol <=> NADPH + H+ + 3-Hydroxybenzaldehyde (rxn02887; conditional)
  requires: 3-hydroxybenzyl-alcohol dehydrogenase (EC 1.1.1.97)
H2O + NADP + 3-Hydroxybenzaldehyde <=> NADPH + 2 H+ + 3-Hydroxybenzoate (rxn07481; conditional)
H2O + NAD + 3-Hydroxybenzaldehyde <=> NADH + 2 H+ + 3-Hydroxybenzoate (rxn07482; conditional)
4-Methylmuconolactone <=> 3-Methylmuconolactone (rxn03109; conditional)
3-Methylmuconolactone <=> H+ + 4-Methyl-3-oxoadipate-enol-lactone (rxn16087; gapfilling)
NADH + O2 + H+ + Tosylate <=> H2O + NAD + 4-Sulfobenzyl alcohol (rxn03593; conditional)
NAD + 4-Sulfobenzyl alcohol <=> NADH + H+ + 4-Sulfobenzaldehyde (rxn03583; conditional)
  requires: 4-(hydroxymethyl)benzenesulfonate dehydrogenase (EC 1.1.1.257)
H2O + NAD + 4-Sulfobenzaldehyde <=> NADH + 2 H+ + 4-Sulfobenzoate (rxn03584; conditional)
NADH + O2 + H+ + Tosylate <=> NAD + Sulfite + 4-Methylcatechol (rxn03606; conditional)
O2 + 4-Methylcatechol <=> 2 H+ + 3-Methyl-cis,cis-muconate (rxn03611; conditional)
  requires: catechol 1,2-dioxygenase (EC 1.13.11.1)
H+ + 3-Methyl-cis,cis-muconate <=> 3-Methylmuconolactone (rxn16091; gapfilling)
4-Methylmuconolactone <=> H+ + 3-Methyl-cis,cis-muconate (rxn03612; conditional)
H2O + E-Phenylitaconyl-CoA <=> (Hydroxymethylphenyl)succinyl-CoA (rxn03878; conditional)
NAD + (Hydroxymethylphenyl)succinyl-CoA <=> NADH + H+ + Benzoylsuccinyl-CoA (rxn03860; conditional)
  requires: 3-hydroxyacyl-CoA dehydrogenase (EC 1.1.1.35)
CoA + Benzoylsuccinyl-CoA <=> Succinyl-CoA + Benzoyl-CoA (rxn03867; conditional)
Succinyl-CoA + Benzylsuccinate <=> Succinate + Benzylsuccinyl-CoA (rxn03868; conditional)
H2O + Phenylcarbinol + Oxidizedferredoxin <=> O2 + 2 H+ + Toluol + Reducedferredoxin (rxn11959; conditional)
NADH + O2 + H+ + Toluol <=> NAD + Toluene-cis-dihydrodiol (rxn02539; conditional)
NAD + Toluene-cis-dihydrodiol <=> NADH + H+ + 3-Methylcatechol (rxn02860; conditional)
NADH + O2 + H+ + 2,4-Dichlorotoluene => NAD + 4,6-Dichloro-3-methyl-cis-1,2-dihydroxycyclohexa-3,5-diene (rxn16063; gapfilling)
NAD + 4,6-Dichloro-3-methyl-cis-1,2-dihydroxycyclohexa-3,5-diene => NADH + H+ + 4,6-Dichloro-3-methylcatechol (rxn16075; gapfilling)
O2 + 4,6-Dichloro-3-methylcatechol => 2 H+ + 3,5-Dichloro-2-methylmuconate (rxn16076; gapfilling)
H+ + 3,5-Dichloro-2-methylmuconate <=> 3,5-Dichloro-2-methylmuconolactone (rxn16077; gapfilling)
3,5-Dichloro-2-methylmuconolactone <=> H+ + Cl- + 3-Chloro-2-methyldienelactone (rxn16079; gapfilling)
3,5-Dichloro-2-methylmuconate <=> Cl- + 2-Chloro-5-methyl-cis-dienelactone (rxn16083; gapfilling)
H2O + 3-Chloro-2-methyldienelactone => H+ + 3-Chloro-2-methylmaleylacetate (rxn16082; gapfilling)
H2O + 2-Chloro-5-methyl-cis-dienelactone => H+ + 2-Chloro-5-methylmaleylacetate (rxn16084; gapfilling)
NADH + 2-Chloro-5-methylmaleylacetate <=> NAD + Cl- + 5-Methylmaleylacetate (rxn16085; gapfilling)
NADH + H+ + 5-Methylmaleylacetate => NAD + 2-Methyl-3-oxoadipate (rxn16086; gapfilling)
H2O + 4-Methyl-3-oxoadipate-enol-lactone => 4-Methyl-3-oxoadipate (rxn16088; gapfilling)
H2O + NADP + Benzaldehyde <=> NADPH + 2 H+ + Benzoate (rxn01033; conditional)
Fumarate + Toluol <=> Benzylsuccinate (rxn03877; conditional)
  requires: benzylsuccinate synthase (EC 4.1.99.11)

The pathway above is Toluene degradation.